RPS6KA6 (Homo sapiens): relations recorded in Comparative Toxicogenomics Database
Gene-to-gene relations here were derived automatically, often by joining two papers through a shared chemical. They need not mean that one gene acts on the other.

RPS6KA6 has its expression controlled by NOG [PMID 27188386].
RPS6KA6 is affected by 2,3,7,8-tetrachlorodibenzodioxine [PMID 23152189, 32109520, 33387578]; Aflatoxin B2 alpha [PMID 30157460]; Copper [PMID 30911355]; afimoxifene [PMID 21233418]; avobenzone [PMID 31016361]; benzo[a]pyrene [PMID 27901495, 30157460]; chelator [PMID 30911355]; dorsomorphin [PMID 27188386]; estrogen [PMID 21233418]; methylmercury chloride [PMID 28001369]; nickel atom [PMID 24768652, 25583101]; panobinostat [PMID 26272509, 27188386]; sodium arsenite [PMID 34032870]; trichostatin A [PMID 26272509, 27188386]; zinc sulfate [PMID 19013360].